Pathway figure: PGCA/PPARB/UCPs signaling pathway and its effects on the modulation of mitochondrial biogenesis and function following inhibition of NFKB
Paper: Preventive Role of Simvastatin against Infertility: Potential Role of PGC-α/PPARβ/UCPs and NF-κβ Signaling Pathways. Ozra Motaghinejad, et al. Int J Prev Med. 2025;16(NA). PMC12857905, F6
Candidate Homo sapiens genes, from OCR of the figure and alias matching: CREB1, CREB3, CREB5, CREB3L1, CREB3L2, CREB3L3, CREB3L4, CREM, ATF1, ATF2, BDNF, PPARA, PPARGC1A, PPARD, UCP1

Caption: The PGC-α/PPARβ/UCPs signaling pathway and its effects on the modulation of mitochondrial biogenesis and function following inhibition of NF-κβ. This phenomenon led to the reduction of oxidative stress, inflammation, and apoptosis in sensitive cells such as germ cells
